S-adenosyl-L-methionine biosynthesis in Caldanaerobacter subterraneus subsp. tengcongensis (strain DSM 15242 / JCM 11007 / NBRC 100824 / MB4) (Thermoanaerobacter tengcongensis)

Class: Amino-acid biosynthesis

Sub-pathway: S-adenosyl-L-methionine from L-methionine
Step 1 of 1: S-adenosylmethionine synthase, gene metK (TTE0488), UniProt Q8RCE4, EC 2.5.1.6
  L-methionine + ATP + H2O = S-adenosyl-L-methionine + phosphate + diphosphate [RHEA:21080]
  Cofactors: Mg(2+), K(+)
  Location: Cytoplasm
  Evidence for the pathway: by sequence model
